Illustrates the mechanisms by which oxidative stress regulates tumor development and progression
Recent status and trends regarding oxidative stress in gliomas (2013 - 2025): a systematic review and bibliometric analysis. Yijun Zeng, et al. Front Oncol. 2025;15(NA). PMC12122519, F10

Illustrates the mechanisms by which oxidative stress regulates tumor development and progression. In this figure, the green boxes encompass the pathways of ROS production inside and outside the cell, while the blue dashed boxes represent pathways that antagonize ROS production. PI3K, Phosphoinositide 3-kinase; Nrf2, Nuclear factor erythroid 2-related factor 2; MAPK, Mitogen-activated protein kinase; NF-κB, Nuclear factor kappa B; GSH-based system: A biological system based on GSH; Thioredoxin-based system: A biological system centered around thioredoxin

Possible Homo sapiens genes, matched automatically to the figure's text: DECR1, HJV, PIK3CA, PIK3CB, PIK3CD, PIK3CG, PIK3R3, PIK3R4, PIK3R5, PIK3R6, PIK3R1, PIK3R2, GABPA, NFE2L2, MAPK1, MAPK3, MAPK11, MAPK12, MAPK13, MAPK14, MAPK8, MAPK9, MAPK10, NFKB1
